# 2(R)-HOT
KEGG compound C16342
Also called: (2R)-(9Z,12Z,15Z)-2-Hydroxyoctadecatri-9,12,15-enoic acid; 2(R)-HOTrE

Properties
  Formula: C18H30O3
  Exact mass: 294.2195
  Mol weight: 294.43

Pathways
  alpha-Linolenic acid metabolism (map00592)

Classification
  Lipids > FA  Fatty acyls > FA02 Octadecanoids > FA0200 Other Octadecanoids

Cross-references
  PubChem: 47205650
  ChEBI: 76234
  LIPIDMAPS: LMFA02000033
  J-GLOBAL: J1.999.011G
